MYO10 (Homo sapiens): relations recorded in Comparative Toxicogenomics Database
Gene-to-gene relations here were derived automatically, often by joining two papers through a shared chemical. They need not mean that one gene acts on the other.

MYO10 has its expression controlled by NOG [PMID 27188386].
MYO10 has its state changed by AQP7 [PMID 11972053, 32406909]; AQP9 [PMID 11972053, 19341753, 32406909]; AS3MT [PMID 28537708, 32406909]; CTSL [PMID 23968587, 32406909]; GSTO1 [PMID 16930657, 32406909]; PNP [PMID 12928150, 19248796, 32406909]; SLCO1B1 [PMID 16479312, 32406909].
MYO10 is affected by (-)-epigallocatechin 3-gallate [PMID 22079256]; 17beta-estradiol [PMID 14699072, 19619570, 31614463]; 2,3,7,8-tetrachlorodibenzodioxine [PMID 19619570, 34747641]; 2-palmitoylglycerol [PMID 37199045]; 3,4-dichloroaniline [PMID 24172598]; Aflatoxin B2 alpha [PMID 30157460]; BKM120 [PMID 36139627]; CGP 52608 [PMID 28238834]; FR900359 [PMID 37730182]; Lasiocarpine [PMID 32234424]; S-(1,2-dichlorovinyl)-L-cysteine [PMID 35811015]; Salinomycin [PMID 19682730]; acrolein [PMID 32699268]; aflatoxin B1 [PMID 21641981, 22100608, 27153756, 30157460, 32234424]; all-trans-retinoic acid [PMID 21934132]; alpha-pinene [PMID 32699268]; arsenite(3-) [PMID 32406909]; benzo[a]pyrene [PMID 19770486, 21569818, 22228805, 22316170, 26238291, 30157460 and 1 more]; benzo[a]pyrene diol epoxide I [PMID 19150397, 20382639]; bisphenol A [PMID 20678512, 25181051, 30816183, 31629898, 33243503, 34947998]; cisplatin [PMID 27392435, 30871063]; cobalt dichloride [PMID 19320972]; copper(II) sulfate [PMID 19549813]; diuron [PMID 24172598]; dorsomorphin [PMID 27188386].
MYO10 is affected by doxorubicin [PMID 30031762]; entinostat [PMID 27188386]; folic acid [PMID 17320366]; glycidyl methacrylate [PMID 36641056]; leflunomide [PMID 28988120]; lipopolysaccharide [PMID 35811015]; menadione [PMID 20044591]; mercury dibromide [PMID 26272509, 27188386]; methoxyacetic acid [PMID 15103026]; methylmercury chloride [PMID 28001369]; nickel sulfate [PMID 22714537]; ozone [PMID 32699268]; p-chloromercuribenzoic acid [PMID 27188386]; pesticide [PMID 30248838]; phenol red [PMID 31629898]; phenylmercury acetate [PMID 26272509, 27188386]; potassium chromate [PMID 22079256]; promegestone [PMID 15103026]; raloxifene hydrochloride [PMID 14699072]; rotenone [PMID 33512557]; sodium arsenite [PMID 22714537, 28589171]; sotorasib [PMID 36139627]; sunitinib [PMID 31533062]; tebufenpyrad [PMID 33512557]; tert-butyl hydroperoxide [PMID 15336504].
MYO10 is affected by trametinib [PMID 36139627]; trichostatin A [PMID 24935251, 26272509, 27188386]; troglitazone [PMID 19140230]; urethane [PMID 28818685]; valproic acid [PMID 19101580, 23179753, 25192806, 25979313, 26272509, 27188386 and 1 more]; volatile organic compound [PMID 32699268]; vorinostat [PMID 27188386].
MYO10 is in a complex with G3BP1; RORA.